A compound

## Properties
Formula: C46H66O6
Exact mass: 714.4859
Mol weight: 715.01

## Reactions
gamma-Carotene <=> this compound (R07555)
this compound <=> (3R,2'S)-Myxol 2'-alpha-L-fucoside (R07556, EC 1.14.13.-)

## Pathways
Carotenoid biosynthesis (map00906)
Biosynthesis of secondary metabolites (map01110)

## Classification
Lipids > PR  Prenol lipids > PR01 Isoprenoids > PR0107 C40 isoprenoids (tetraterpenes)

Name of this compound: (2'S)-Deoxymyxol 2'-alpha-L-fucoside
KEGG compound C15940

## Cross-references
PubChem: 47205256
LIPIDMAPS: LMPR01070535
NIKKAJI: J2.797.050H
